MAPK, PI3K, and angiogenic reactivation confers resistance to c-KIT and VEGFR TKIs
Resistance to Molecularly Targeted Therapies in Melanoma. Meet Patel, et al. Cancers (Basel). 2021 Mar;13(5):1115. PMC7961479, F3

MAPK, PI3K, and angiogenic reactivation confers resistance to c-KIT and VEGFR TKIs []. Activating c-KIT mutations and pathway reactivation by growth signals from the tumor microenvironment (TME) contribute to resistance to c-KIT TKIs [,]. Angiogenic signaling from tumor-associated macrophages as well as pathway reactivation via VEGFR co-receptor NRP-1 may contribute VEGFR TKI resistance in melanoma [,,].

Possible Homo sapiens genes, matched automatically to the figure's text: NPR1, TSC2, RHEB, MTOR
Possible Mus musculus genes, matched automatically to the figure's text: Tme, Npr1, ras, Tsc2, Rheb, Mtor
